MNXR198466: reaction in the MetaNetX namespace

Reaction: deoxymupirocin C (MNXM1372378) + H(+) (MNXM1) + H2O (WATER) = Desepoxy-mupirocin P (MNXM819129)
Mass and charge balanced.

The same reaction in each source database:
- ModelSEED rxn48012: 9-{[(2E)-4-[(2S,4R,5R)-4,5-dihydroxy-5-[(2E,4R,5S)-5-hydroxy-4-methylhex-2-en-1-yl]-3-oxooxan-2-yl]-3-methylbut-2-enoyl]oxy}nonanoate = H2O + deoxymupirocin C
